SynGO synapse annotation of Dlgap4
Organism: Mus musculus
Type: Gene Ontology causal activity model
Rationale: Fig.5 SAPAP 4 is enriched in PSD Literal "We found that SAPAP1, -3, and -4 were all highly enriched in PSD fractions." Fig. 8 SAPAP 4 is expressed at neuronal cholinergic synapses. Literal "SAPAP1, -3, and -4 were highly enriched at synapses in the submandibular ganglion, as demonstrated by simultaneously staining the sections for the presynaptic marker protein synaptophysin (Fig. 8B,D,F). Fig. 11 SAPAP 4 proteins colocalizes with PSD-95. Literal " As a positive control, the same experiments were performed using double labeling with the NMDA receptor binding protein, PSD-95. SAPAP1, -3, and -4 all showed extensive colocalization with PSD-95 (Fig. 11), implying, as expected, that SAPAP1, -3, and -4 were located at glutamatergic synapses in the spinal cord.". Experimental description: All the experiments were done in mouse Literal "P21-P28 mice were deeply anesthetized with halothane and perfused transcardially with lactated Ringer's solution. The PSD fraction of whole mouse brain was prepared as described"
Gene products: Dlgap4

Annotated activities:
1. activity of Dlgap4 [PMID 15024750]
   occurs in: postsynaptic specialization (part of cholinergic synapse (part of peripheral nervous system)) [PMID 15024750]
2. activity of Dlgap4 [PMID 15024750]
   occurs in: postsynaptic specialization (part of glutamatergic synapse (part of spinal cord)) [PMID 15024750]
3. activity of Dlgap4 [PMID 15024750]
   occurs in: postsynaptic specialization (part of glutamatergic synapse (part of brain)) [PMID 15024750]
4. activity of Dlgap4 [PMID 15024750]
   occurs in: postsynaptic specialization (part of neuromuscular junction) [PMID 15024750]